Signaling pathway involved in probiotics recognition
Probiotics in miRNA-Mediated Regulation of Intestinal Immune Homeostasis in Pigs: A Physiological Narrative. Valeria Bárcenas-Preciado, et al. Microorganisms. 2024 Aug;12(8). PMC11356641, F4

Signaling pathway involved in probiotics recognition. When bacterial structures are recognized by TLRs, a signaling cascade is activated. The recruitment of adaptor molecules such as MyD88 and TRAF6 leads to the activation of transcription factors belonging to MAPKs or NF-κB, resulting in changes in gene expression, including the production of molecular mediators such as cytokines

Automatic matches of the figure's words to Homo sapiens gene names (unchecked): TLR2, TLR1, TLR6, MYD88, TIRAP, IRAK4, IRAK1, IRAK2, TRAF6, TAB2, TAB1
